FXIIa activates plasma kallikrein-kinin system (part 2 of 2)

Organism: Homo sapiens
Source: Reactome R-HSA-9970672; GO: plasma kallikrein-kinin cascade (GO:0002353)

Part of: Innate Immune System

Steps in order, 12 in all:

Step 11. FXII activation
This Reactome event shows plasma kallikrein (PKa)-mediated cleavage of factor XII (FXII, Hageman factor; encoded by F12) on the cell surface.
In plasma, factor XII adopts a zymogen "closed" conformation maintained by intramolecular interactions between heavy-chain domains (fibronectin type 2 (FN2) and kringle (KNG)) and the catalytic domain, protecting the activation site from cleavage (Clark CC et al., 2020; Shamanaev A, Ivanov I et al., 2022; Shamanaev A, Ma Y et al., 2025; reviewed by Shamanaev A, Litvak M, Gailani D, 2022). It is believed that binding of the FXII heavy chain to artificial negatively charged surfaces induces a conformational change that exposes the active site arginine (Arg), thereby permitting proteolytic cleavage. A similar mechanism may occur on biological membranes.
FXII activation occurs through cleavage of a single peptide bond after Arg372, generating activated factor XII (FXIIa), a serine protease composed of a heavy chain (residues 20-372) and a light chain (residues 373-615) held together by disulfide bonds (Fujikawa K and McMullen BA 1983; McMullen BA and Fujikawa K 1985). In vitro studies demonstrate that this cleavage can occur through several mechanisms including autoactivation of factor XII or activation by PKa (encoded by the KLKB1 gene). These reactions require the presence of negatively charged surfaces or cell membranes and are accelerated in the presence of high-molecular-weight kininogen (HK, encoded by the KNG1 gene) (Griffin JH and Cochrane CG 1976; Meier HL et al. 1977; Silverberg M et al. 1980).
Studies suggest that factor XII activation in vivo occurs primarily on endothelial cell surfaces and, as in vitro, is accelerated by association with HK (Mahdi F et al. 2002; Schmaier AH 2004). FXII binds endothelial cells in a specific, saturable, and reversible manner. In the presence of Zn²⁺, FXII binds endothelial receptors including complement C1q binding protein (C1QBP, also known as globular C1q receptor or gC1qR), urokinase plasminogen activator receptor (uPAR, encoded by the PLAUR gene), and cytokeratin 1 (CK1, encoded by the KRT1 gene) (Mahdi F et al., 2002; Joseph K et al., 2001; Kaira BG et al., 2020; Stavrou EX et al., 2018). Alternative mechanisms for factor XII association with the cell surface have not been excluded (Joseph K et al. 2001). FXII binding alone does not result in FXII activation (Merkulova AA et al., 2023). FXII can remain bound to cultured endothelial cells for up to 2 hours without being activated. However, in the presence of HK and PK on endothelial surfaces, FXII is rapidly converted to FXIIa, establishing a reciprocal amplification loop in which FXIIa generates PKa and PKa further activates FXII (Merkulova AA et al., 2023).
FXII also binds artificial anionic materials such as kaolin and silica (Griffin and Cochrane 1976; Silverberg M et al., 1980), as well as biological surfaces including polyphosphate (Müller F et al., 2009; Engel R et al., 2014), extracellular DNA and NETs (Oehmcke S et al., 2009; Englert H et al., 2021), misfolded proteins (Maas C et al., 2008; Hardy LJ et al., 2023), collagen (van der Meijden PEJ et al., 2009), hemin (Becker CG et al., 1985), extracellular vesicles, and microbial products (Frick IM et al., 2007). Artificial surface binding sites have been identified within the non-catalytic heavy chain of FXII, particularly in the FN2 domain (Citarella F et al., 2000), first epidermal growth factor like (EGF1) (Shamanaev A, Litvak M, Ivanov I et al., 2023; Shamanaev A, Litvak M, Cheng Q et al., 2023), FN1 and EGF2 domains (Beringer DX & Kroon-Batenburg LMJ 2013), KNG domain (Ravon DM et al.,1995), and the proline rich region (PRR) (Heestermans M et al., 2021). However, the importance of each of these domains’ in FXII surface binding and activation require further clarification (Clark CC et al., 2020; Shamanaev A, Litvak M, Cheng Q et al., 2023).
The cell surface binding sites for FXII have been identified and largely correspond to regions within the FXII heavy chain that mediate binding to artificial, negatively charged surfaces. Peptides derived from the FN2 region block FXII binding to endothelial cells (Madhi et al, 2002). FXII binds gC1qR at a different region than high-molecular-weight kininogen (HK), allowing formation of a trimolecular complex (Kaira BG et al. 2020). Additional cell surface binding regions (reviewed by Silbak S & Schmaier AH, 2024) include the EGF1 domain (Shamanaev A et al., 2022) and the proline-rich region (Heestermans M et al., 2021) that were also an artificial surface binding sites as well. Of note, two additional peptides on FXII’s kringle region block FXII binding to cells (Elwakiel A et al, 2024). Collectively, these findings suggest that multiple (at least five) regions on FXII participate in cell surface interactions. It is believed that binding of the heavy chain of FXII to artificial negatively charged surfaces or cell membranes induces a conformational shift, unmasking the active site Arg for plasma kallikrein-mediated cleavage (Clark CC et al., 2020; Shamanaev A, Ivanov I et al., 2022; Shamanaev A, Ma Y et al., 2025; reviewed by Shamanaev A, Litvak M, Gailani D, 2022). Mutations affecting the structure of FXII can result in abnormal FXII activation, as observed in carriers of the FXII W287R variant (Hofman ZLM et al., 2020; Scheffel J et al., 2020) which shows increased susceptibility to cleavage by plasmin and plasma kallikrein (Hofman ZLM et al., 2020).
Zn²⁺ promotes the activation of FXII on surfaces (Samuel M et al., 1992; de Maat S et al., 2019; Clark CC et al., 2020; Shamanaev A, Ivanov I et al., 2022; Shamanaev A, Ma Y et al., 2025; reviewed by Shamanaev A, Litvak M, Gailani D 2022; Shamanaev A, Litvak M, Ivanov I et al., 2023) and is essential for FXII to bind to endothelial cell and neutrophil membranes (Mahdi F et al. 2002; Stavrou EX et al., 2018).
FXII (and PK) can be proteolytically cleaved by bacterial enzymes (Blair KM et al., 2025; reviewed by Frick IM et al., 2007), and by endogenous serine proteases. For example, factor XIa, have been reported to activate FXII (reviewed by Gailani D et al., 2015). Furthermore, the endothelial cell protease prolylcarboxypeptidase (PRCP) cleaves PK to PKa independently of FXIIa. PRCP-generated PKa can subsequently activate FXII (Shariat-Madar Z et al., 2002; Merkulova AA et al., 2023).
Activated form of FXII contributes to complement activation, coagulation, fibrinolysis, and along with PKa, to conversion of prorenin to renin (reviewed by Renne T et al., 2012; Maas C & Renne T., 2018; Schmaier AH 2016; Long AT et al., 2016; Shamanaev A, Litvak M et al., 2023; Motta G et al., 2023).
Additionally, FXII has non-canonical signaling activity as a growth factor independent of its serine protease function. Structurally, FXII shares homology with hepatocyte growth factor (HGF), tissue-type plasminogen activator (tPA), and single-chain urokinase plasminogen activator (scuPA) (Miyazawa K et al., 1998). FXII signals through uPAR (PLAUR) via β-integrins, promoting endothelial cell growth, proliferation, and neoangiogenesis (LaRusch GA et al., 2010), and neutrophil adhesion, migration, chemotaxis, and NETosis (Stavrou E et al., 2018). In lung, smooth muscle, and kidney tissues, this pathway has been associated with cell proliferation and fibrosis (Kalina D et al., 2025). FXII expression in tissues is regulated by SMAD proteins and TGF-β signaling (Jablonska E et al., 2010). Further, FXII-driven fibrotic signaling has been linked to cellular senescence pathways (SenMayo) in tissues after injury, e.g., diabetic kidney disease (Elwakiel A et al., 2024).
Inputs: factor XII (F12) [plasma membrane]
Outputs: FXIIa [extracellular region]
Catalyst: kallikrein:KNG1:C1QBP, C1QBP:KRT1, PLAUR:KRT1 [plasma membrane], serine-type endopeptidase activity (active unit: kallikrein) (EC 3.4.21.-)
Activators (+): KNG1(19-644) [plasma membrane]
Where:
  FXIIa = complex of F12(373-615), F12
  kallikrein:KNG1:C1QBP, C1QBP:KRT1, PLAUR:KRT1 = complex of kallikrein, KNG1(19-644), C1QBP, C1QBP:KRT1, PLAUR:KRT1
  kallikrein = complex of KLKB1(391-638), KLKB1(20-390)
  C1QBP, C1QBP:KRT1, PLAUR:KRT1 = any of p32 homotrimer, C1QBP:KRT1, uPAR:CK1
  p32 homotrimer = complex of 3 C1QBP
  C1QBP:KRT1 = complex of p32 homotrimer, KRT1
  uPAR:CK1 = complex of GPI-PLAUR, KRT1
  GPI-PLAUR: with glycine amide at 305
References, PMID: 4031058, 3886654, 29376892, 39883942, 35086137, 7492770, 11204562, 39261453, 1066663, 35916558, 25039405, 37276883, 17849037, 18725990, 20142324, 41318746, 37908332, 34000623, 11830581, 20228268, 874082, 23385745, 1527088, 7391081, 32559765, 20375580, 31940673, 25976012, 6604055, 34552086, 9874200, 20005807, 31924766, 37399947, 36863563, 14691562, 36990522, 39174229, 40357548, 30394658, 11986212, 31771982, 19372258
Leads on, in another pathway, to: factor XI:platelet glycoprotein (GP) Ib:IX:V complex -> factor XIa:platelet glycoprotein (GP) Ib:IX:V complex (XIIa catalyst) (in FXIIa, PKa activate coagulation factors); SERPING1 variant does not bind factor XIIa (in Defective SERPING1 causes hereditary angioedema); factor XI:kininogen:GPIb:IX:V complex -> factor XIa:kininogen:GPIb:IX:V complex (XIIa catalyst) (in FXIIa, PKa activate coagulation factors); factor XIIa binds SERPING1 (in Regulation of FXIIa and plasma kallikrein activity); FXIIa is cleaved to β-FXIIa (in Regulation of FXIIa and plasma kallikrein activity); factor XIIa binds HRG (in Regulation of FXIIa and plasma kallikrein activity)

Step 12. kallikrein:kininogen:cell surface receptor -> kallikrein + cleaved kininogen:cell surface receptor + bradykinin
The proteolytic cleavage of high molecular weight kininogen (HK), encoded by the KNG1 gene, converts a single-chain protein (depicted here as KNG1(19–644)) into a two-chain cleaved kininogen, releasing the vasoactive peptide bradykinin (KNG1(381-389)) (Kerbirou DM and Griffin JH 1979; Lottspeich F et al. 1985; Kellerman J et al. 1986). In vivo, this reaction is catalyzed by activated plasma kallikrein, takes places within the kallikrein:kininogen:cellsurface receptor complex, primarily on the endothelial cell surface, and results in the release of kallikrein and bradykinin (Motta G et al. 1998; Zhao Y et al., 2001). Bradykinin binds to the B2 receptor (B2R), triggering inflammatory responses in a wide variety of cells. Cleaved kininogen has been implicated in the regulation of angiogenesis and cell adhesion (Asakura S et al., 1992; Asakura S et al., 1998; reviewed by Guo YL & Colman RW, 2005; Schmaier AH, 2016).
Inputs: kallikrein:KNG1:C1QBP, C1QBP:KRT1, PLAUR:KRT1 [plasma membrane]
Outputs: KNG1(381-389) [extracellular region] + cleaved kininogen:cell surface receptor [plasma membrane] + Plasma kallikrein [extracellular region]
Catalyst: kallikrein:KNG1:C1QBP, C1QBP:KRT1, PLAUR:KRT1 [plasma membrane], serine-type endopeptidase activity (active unit: kallikrein) (EC 3.4.21.-)
Where:
  cleaved kininogen:cell surface receptor = complex of activated kininogen, C1QBP, C1QBP:KRT1, PLAUR:KRT1
  activated kininogen = complex of KNG1(19-380), KNG1(390-644)
  Plasma kallikrein = complex of KLKB1(20-390), KLKB1(391-638)
References, PMID: 9427705, 15733059, 9722655, 500690, 26565070, 4054110, 3484703, 11247797, 1370494
Leads on, in another pathway, to: kallikrein + alpha2-macroglobulin -> kallikrein:alpha2-macrogloulin (in Regulation of FXIIa and plasma kallikrein activity); kallikrein binds SERPING1 (in Regulation of FXIIa and plasma kallikrein activity); Cleavage of FXII variant by KLKB1 (in Defective factor XII causes hereditary angioedema); SERPING1 variant does not bind kallikrein (in Defective SERPING1 causes hereditary angioedema)

Genes (sub-pathways included) (37): A2M, C1QBP, F12, H2AB1, H2AC14, H2AC18, H2AC20, H2AC4, H2AC6, H2AC7, H2AX, H2AZ1, H2BC1, H2BC11, H2BC12, H2BC12L, H2BC13, H2BC14, H2BC15, H2BC17, H2BC21, H2BC26, H2BC3, H2BC4, H2BC5, H2BC9, H3-3A, H3C1, H3C15, H4C1, HRG, KLKB1, KNG1, KRT1, PLAUR, PRCP, SERPING1